Curated chemical-gene interactions, Comparative Toxicogenomics Database
Organism: Canis lupus familiaris

The compound results in decreased activity of protein:
- SLC22A5, SLC47A1 (PMID 36669674)

Compound: uniconazole (MeSH C092705)
